A KEGG ortholog group

Pathways:
* Homologous recombination (map03440)

Diseases:
* Seckel syndrome (H00992)

Functional classification:
* KEGG Orthology (KO) > Brite Hierarchies > Protein families: genetic information processing > DNA repair and recombination proteins
* DNA repair and recombination proteins > Eukaryotic type > DSBR (double strand breaks repair) > HR (homologous recombination) > BRCA1-C complex

This ortholog is DNA endonuclease RBBP8.
KEGG ortholog K20773
Symbol: RBBP8, CTIP
EC: 3.1.-.-

Genes in model organisms:
* Homo sapiens (human): RBBP8
* Mus musculus (house mouse): Rbbp8
* Rattus norvegicus (rat): Rbbp8
* Danio rerio (zebrafish): rbbp8

Cross-references:
* GO: 0000014 0001103 0001106

References:
* Schaeper U et al. Interaction between a cellular protein that binds to the C-terminal region of adenovirus E1A (CtBP) and a novel cellular protein is disrupted by E1A through a conserved PLDLS motif. J Biol Chem 273:8549-52 (1998) PMID:9535825
